Type: protein
Organism: Homo sapiens

Curated causal relations that act on it:
- TP53 (Cellular tumor antigen p53) increases the expression of [this protein] by transcriptional regulation.
  Evidence (PMID 7957050): Using a DNA binding assay, a specific p53 binding site was identified upstream from the cyclin G gene, which functioned as a p53-dependent cis-acting element in a transient transfection assay.
  Evidence (PMID 9688532; Rattus norvegicus): Individual promoter and intron p53-binding motifs from the rat Cyclin G1 promoter region support transcriptional activation by p53 but do not show co-operative activation.

Regulated entity: CCNG1
Identifier: P51959
Protein name: Cyclin-G1